Isoetharine
Homo sapiens, Comparative Toxicogenomics Database, MeSH D007528

Isoetharine results in increased activity of protein:
- NR1I2 (PMID 25455453)
